Pathway: tricarboxylic acid cycle
Organism: Rickettsia sibirica (strain ATCC VR-151 / 246)

Class: Carbohydrate metabolism

Sub-pathway: isocitrate from oxaloacetate
Step 1 of 2: Citrate synthase, gene gltA, UniProt Q59778, EC 2.3.3.16
  oxaloacetate + acetyl-CoA + H2O = citrate + CoA + H(+) [RHEA:16845]
